Illustration of the main metabolic steps of the classical pathway of bile acid synthesis
The Use of Stable and Radioactive Sterol Tracers as a Tool to Investigate Cholesterol Degradation to Bile Acids in Humans in Vivo. Marco Bertolotti, et al. Molecules. 2012 Feb;17(2):1939-1968. PMC6268360, Scheme 2

Illustration of the main metabolic steps of the classical pathway of bile acid synthesis. 1: Cholesterol-7α-hydroxylase (CYP7A); 2: 3β-hydroxy-Δ5-C27-steroid dehydrogenase (C27β-HSD); 3: Sterol 12α-hydroxylase (CYP8B1); 4: Δ4-3-oxosteroid-5β-reductase; 5: 3α-hydroxysteroid dehydrogenase.
